Causal activity model. Organism: Mus musculus.

1. activity of Nfkbiz [mutant phenotype: PMID 20383124]
   part of: T-helper 17 cell differentiation [PMID 20383124]

2. activity of Nfkbiz [mutant phenotype: PMID 20383124]
   part of: transcription by RNA polymerase II [PMID 20383124]

3. activity of Rora [imported information, mutant phenotype: PMID 20383124]
   part of: T-helper 17 cell differentiation [PMID 20383124]

4. activity of Rorc [mutant phenotype: PMID 20383124]
   part of: T-helper 17 cell differentiation [PMID 20383124]

5. activity of Nfkbiz [mutant phenotype: PMID 20383124]
   part of: gene expression [PMID 20383124]

6. RNA polymerase II cis-regulatory region sequence-specific DNA binding, enabled by Nfkbiz [direct assay: PMID 20383124]

Gene products: Nfkbiz, Rora, Rorc

Model: Nfkbiz mouse PMID:20383124